AGXT (Homo sapiens): relations recorded in Recon X
The pairs below are inferred automatically from reactions and complexes. Any citations are for those, not for the pair itself.

AGXT catalyses a step that follows the step catalysed by DAO [PMID 1703535, 2363689, 3416563, 9153402, 9783918, 10960483 and 4 more]; HAO1 [PMID 1703535, 2363689, 3416563, 4705431, 6783036, 9038835 and 7 more]; ITPA [PMID 7449128, 9783918, 9927705, 10960483, 12042361, 17045662]; SLC16A7 [PMID 6783036, 9783918, 9786900, 10960483, 12705896, 12739169].
AGXT catalyses a step that precedes the step catalysed by BAAT [PMID 1703535, 6783036, 9038835, 9783918, 11980911]; ITPA [PMID 1703535, 7449128, 9038835, 9783918, 9927705, 12042361 and 1 more]; SLC16A7 [PMID 1703535, 9038835, 9783918, 9786900, 12705896, 12739169].
AGXT controls consumption of L-alanine [PMID 1703535, 9038835, 9783918]; L-serine [PMID 9783918, 10960483]; glyoxylate [PMID 1703535, 6783036, 9038835, 9783918]; pyruvate [PMID 6783036, 9783918, 10960483].
AGXT controls production of 3-hydroxypyruvate [PMID 6783036, 9783918, 10960483]; L-alanine [PMID 9783918, 10960483]; glycine [PMID 1703535, 9038835, 9783918]; pyruvate [PMID 1703535, 2363689, 3416563, 6783036, 9038835, 9783918 and 2 more].